Sorting and trafficking of exosomes
Itinerant exosomes: emerging roles in cell and tissue polarity. Aparna Lakkaraju, et al. Trends Cell Biol. ;18(5):199-209. PMC3754907, F2

Sorting and trafficking of exosomes. (a) In non-polarized cells, GPI-anchoring, lipid raft-association or antibody-induced oligomerization sorts proteins into the exosomal pathway [,]. Degradation of the clathrin adaptor AP2 reroutes the transferrin receptor away from recycling (orange) and towards the MVB pathway (red) []. This is dependent upon binding of the YXXΦ motif of the transferrin receptor to the class E protein Alix. Many studies have shown that increasing intracellular calcium[,-], decreasing membrane cholesterol [,,] or inducing cellular stress [,] stimulates the release of exosomes. Once released, exosomes interact with cells by binding to specific receptors such as Tim-4 [], an endogenous phosphatidylserine receptor [], or other cell surface molecules [], or by directly fusing with target cells []. (b) Epithelial cells release exosomes at both the apical (intestine, kidney) and basolateral (intestine) surfaces [,,]. Exosomes released apically by intestinal epithelial cells have a different composition than those released basolaterally [], raising the possibility of differential sorting into apical and basolateral exosomes. However, how this might occur is still largely speculative. Here, we depict two potential sorting mechanisms (red dashed arrows) that might function in polarized exosomal sorting; on the basis of mechanisms operating in non-polarized cells, we hypothesize that GPI-anchoring and association with lipid rafts (which are both apical targeting signals in the biosynthetic route in polarized cells []) direct proteins into MVBs destined for fusion with the apical membrane. Sorting into MVBs destined for basolateral release might use interactions between the ESCRT machinery and canonical basolateral sorting signals. In a manner analogous to that seen in non-polarized cells, binding of Alix to the YXXΦ motif of the transferrin receptor might direct it into exosomes destined for basolateral release. It is currently unknown whether apical and basolateral exosomes arise from two separate LE/MVBs or from a common LE/MVB pool []. The V0 subunit of the vacuolar ATPase has been implicated in the apical secretion of exosomes []; it remains to be investigated if Rab11, which is involved in exosome release in non-polarized cells [], and syntaxin-3, which is involved in secretory granule exocytosis [], also function in apical release of exosomes.
